SynGO synapse annotation of Rpl29
GO-CAM causal activity model. Organism: Mus musculus.
Rationale: The supplemental table S1 contains proteins identified in the PSD preparation (Synaptic junctional protein preparation). For proteins coming from datasets derived from PSD (detergent-resistant synaptic junctions) preparations without defined selection / enrichment of the pre- or postsynaptic compartment we cannot assign these proteins to excitatory and/or inhibitory nor to the presynapse or / and postsynapse without further information.. Experimental description: Briefly adult mouse brains (2-16 months, 20 animals, 10 g wet weight) were homogenized ... p. 915
Gene products: Rpl29

Annotated activities:
1. activity of Rpl29 [cell fractionation, mass spectrometry: PMID 16452087]
   occurs in: synapse (part of brain) [PMID 16452087]